Pentose phosphate pathway in Clostridium botulinum (strain 657 / Type Ba4)

Class: Carbohydrate degradation

Sub-pathway: D-glyceraldehyde 3-phosphate and beta-D-fructose 6-phosphate from D-ribose 5-phosphate and D-xylulose 5-phosphate (non-oxidative stage)
Step 2 of 3: Transaldolase, gene tal (CLJ_B1340), UniProt C3KTY4, EC 2.2.1.2
  D-sedoheptulose 7-phosphate + D-glyceraldehyde 3-phosphate = D-erythrose 4-phosphate + beta-D-fructose 6-phosphate [RHEA:17053]
  Location: Cytoplasm
  Evidence for the pathway: by sequence model
